Relations of Homo sapiens LIN28A in Comparative Toxicogenomics Database, through Pathway Commons
Pathway Commons computed the links between genes from records about chemicals. Many just mean that two genes share a chemical or a treatment in the cited papers.

LIN28A has its expression controlled by CA9 [PMID 26305601]; FGF2 [PMID 37664457].
LIN28A is affected by 5-aza-2'-deoxycytidine [PMID 26910839]; Arsenic [PMID 30081983]; FR900359 [PMID 37730182]; N(alpha)-methyl-L-tryptophan [PMID 31054353]; Resveratrol [PMID 23557933]; T-2 toxin [PMID 34581912]; all-trans-retinoic acid [PMID 21934132]; benzo[a]pyrene [PMID 27901495]; bisphenol A [PMID 25181051, 31601247, 31715268, 37567409, 37664457]; cadmium dichloride [PMID 21457566]; carbamazepine [PMID 25979313, 37505509]; lamotrigine [PMID 37505509]; methylmercury chloride [PMID 23179753, 27188386]; sodium arsenite [PMID 23052196]; triclosan [PMID 30510588]; valproic acid [PMID 23179753, 27188386].